decabromobiphenyl ether (part 1 of 2)
Rattus norvegicus, Comparative Toxicogenomics Database, MeSH C010902

Decabromobiphenyl ether results in increased expression of mRNA:
- Aagab, Aar2, Abhd14a, Abhd2, Abhd3, Acaa2, Acbd3, Acer2, Acot2, Acot3, Acot4, Adam18, Adgra3, Adgrb1, Adgrf5, Adnp, Agpat3, Agpat5, Aif1, Akr1c14, Alg2, Amd1, Anapc4, Ankrd13c, Ankrd13d, Anxa9, Apln, Aqp4, Aqp5, Arhgap10, Arid1b, Arsa, Asah2, Asap1, Asf1a, Atf6, Atp6ap1l, Avpr1b, Bbs4, Bcl11b, Bcl2a1, Bles03, Blk, Bmp1, Bpifa2f, Brd1, Brd4, Clmb, C5h1orf50, Cables2, Cabp4, Camk2a, Ccdc127, Ccdc158, Ccdc8, Ccl25, Ccl6, Ccnd1, Ccrl2, Cd44, Cd5l, Cd83, Cdc20, Cdon, Cdx1, Cep295, Cga, Ch25h, Chd2, Chmp4c, Cish, Clasp1, Clock, Cnr1, Coa4, Col6a2, Cpne2, Cpt1a, Cpt2, Crat, Crem, Crhr1, Cryzl1, Csnk1g1, Cst11, Ctxn1, Cxcl1, Cxcl2, Cyb561d1, Cyp4v3, Dbp, Dcaf6, Dexi, Dimt1, Dipk1b, Dlg2, Dmac2, Dmwd, Dnaaf5, Dnajc2, Dnajc30, Dot1l, Drap1, Ebf1, Ech1, Eci1, Ednra, Eef2k, Eepd1, Elmod3, Elovl2, Elp6, Emg1, Epha2, Ephb2, Ephx2, Epm2aip1, Epn2, Ero1a, Exosc7, F13a1, F8, Fabp2, Fam168a, Fam78b, Fancc, Fbxl20, Fbxo21, Fbxo25, Fgf20, Fkbp15, Fli1, Fscn2, Fut2, Fxyd4, Fzd5, Gabre, Gadd45a, Galp, Galr2, Gch1, Gcnt2, Gde1, Gigyf1, Gnrhr, Gpat4, Gpd2, Gpn3, Gpnmb, Gpr146 (PMID 23640034)
- Grb2, Grik3, Gripap1, Grm1, Gse1, Gstz1, Hacl1, Hapln4, Hdac6, Hdc, Hddc2, Hhatl, Higd1b, Hip1, Hsd17b13, Hsd17b2, Hsdl2, Hspa1a, Hspb7, Htr6, Iffo2, Ift56, Igdcc3, Igsf6, Imp4, Ing2, Inhbe, Ino80b, Inpp4a, Isg15, Itgb2, Itsn1, Jade1, Jak2, Kat6a, Kcne2, Kcnj10, Kcnt1, Kif15, Klf10, Klf11, Klf16, Klhl21, Klk10, Lama5, Lcn2, Ldah, Lenep, Lepr, Lime1, Lipt2, Lmbr1l, Lrrc4b, Lrrfip1, Ltb4r2, Ltc4s, Maf1, Mapkapk3, Marveld1, Mas1, Mc5r, Mex3b, Mib2, Mier2, Mip, Mks1, Mlc1, Mmp14, Mpp7, Mrm1, Mrpl52, Mrpl9, Mt1a, Mt2, Mtcl3, Mtf2, Mtmr1, Mybpc2, Myh4, Nampt, Ndnf, Necab3, Nectin3, Neurl3, Nfatc1, Ngfr, Nkd2, Nox1, Nphs1, Nr1d1, Nr1d2, Nr2c1, Nr2f6, Nradd, Nrp2, Nsmce4a, Ntf3, Odf4, Olig2, Or1f45, Otud7b, Pafah1b3, Parvg, Pax6, Pcdh17, Pcdh8, Pcnx4, Pdcd2l, Pdp2, Pdxkl1, Pdzd8, Pex11a, Phf7, Pigq, Pim1, Pira2, Pitx1, Pla2g6, Plaur, Pld2, Pmm1, Pofut2, Pold3, Pot1, Pou2af3, Ppcs, Ppil1, Ppm1d, Ppp2r2d, Ppp2r5e, Prdm15, Prkaa1, Prkab2, Prkrip1, Prmt7, Prodh1, Prss27, Prss32, Ptger1, Ptpn1, Ptpru, Ptrh2, Rab30, Rasal3, Rasgef1c, Rbfox2, Rbm19, Rbm7, Rere, Rev1 (PMID 23640034)
- Rfc2, Rfng, Rfx2, RGD1559600, Rgs3, Rhoxf4g, Ripk4, Ripor1, Rnf138, Rnf38, RT1-Bb, RT1-Db1, Rt1-ec2, RT1-M3-1, RT1-N1, RT1-T24-4, Sass6, Scarb1, Sdk2, Sdr42e1, Sds, Senp2, Serinc2, Sfi1, Sfswap, Sfxn2, Sgcb, Sgms1, Sgsm2, Shb, Shbg, She, Sike1, Sipa1, Slc16a1, Slc18a2, Slc22a3, Slc22a5, Slc25a30, Slc25a42, Slc31a2, Slc5a12, Slc6a9, Slx9, Smarca2, Smarcad1, Smim23, Sncb, Snx16, Sox2, Sp1, Spata1, Spata2L, Spata7, Spats2, Spdya, Sphk2, Spsb4, Srpk1, Srxn1, Ssbp2, Sstr4, Stk16, Stk4, Strn4, Sult2b1, Surf6, Syde1, Syn1, Syne4, Synj1, Tacr2, Taf6l, Tango6, Tap2, Tbc1d17, Tcam1, Tcf3, Tcrb, Terf2, Tfap2e, Tfpt, Thap3, Thoc2, Thoc3, Timm22, Timp2, Tle6, Tm2d1, Tmem106b, Tmem151a, Tmem161a, Cdc50b, Tmem70, Tnf, Tnfrsf21, Tnfsf11, Tnnt3, Tor1b, Tpr, Tpra1, Traf3, Treml1, Trim47, Trpc2, Trpc3, Tspan13, Tti2, Tyro3, Ubxn7, Uimc1, Unc5b, Urm1, Usp2, Usp4, Vcam1, Vnn1, Vom2r34, Vps52, Vps8, Wdr12, Wdr89, Wee1, Wfs1, Ydjc, Yy1, Zc3h7b, Zfp133, Zfp251, Zfp322a, Zfp426, Zfp503, Zfp646, Zfp865, Zfp955a, Zfp958, Zup1 (PMID 23640034)
- A2ml1, Abcc3, Abcf3, Abcg1, Abhd15, Actc1, Actl7b, Actr8, Adm, Afdn, Agap2, Agtr1a, Ak1, Akr1c3l1, Akr1d1, Akt2, Aldh5a1, Alkbh4, Ambra1, Amy1, AMY2, Andpro, Angptl3, Ankrd12, Ankrd60, Apobec2, Arid3a, Arl9, Art2b, Ascl1, Asic3, Aspn, Atp10a, Atp6v1b1, Atp7b, Avil, B4galt2, Barx1, Baz1b, Bcl3, Begain, Bid, Bik, Bmp15, Brd10, Btd, C5l1, C6, C8a, C8h11orf97, Cachd1, Cacnb2, Cacng1, Calca, Ca3, Carmil1, Cars1, Casc3, Casp9, Crebbp, Ccdc112, Cfap263, Ccdc179, Ccdc25, Cd69, Cd86, Cd8a, Cdc23, Cdh23, Cdk14, Ceacam1, Cebpa, Cela2a, Cenpa, Cep76, Cfc1, Cfhr4, Chd8, Chrna5, Cimap1b, Ckm, Ckmt2, Clec10a, Clec4f, Cmah, Cmklr1, Cnn3, Cnst, Colgalt1, Commd7, Comt, Crb3, Creb1, Crisp1, Crk, Csn1s1, Ctsm, Ctsq, Cyba, Cyp1a1, Cyp2c22, Cyp2c6, Dab1, Dbt, Dcc, Dclk1, Dclk2, Defal1, Dguok, Dhrs7, Dmrt1, Dnai4, Dnaja4, Dnajb2, Dnajb7, Dnase1, Dpm1, Dpys, Drd4, Drp2, Dspp, Ears2, Ecrg4, Edem1, Elavl2, Elf2, Epo, Epx, Extl3, Fam110c, Fam178b, Fam184a, Fam234b, Fbxo17, Ffar2, Fgd6, Fgfr2, Fnbp4, Fndc3c1, Foxc2, Foxe3, Foxi1, Foxi2, Fstl3, Gabbr1, Galnt2, Ganc, Gast, Gbx2, Gfi1 (PMID 23914054)
- Gfi1b, Ggn, Gjb5, Glra2, Glra3, Golim4, Golt1a, Grk4, Gsta3l1, Gsta5, Gucy1b2, H2bc1, H4c1, Hand2, Hao1, Hapstr1, Hes2, Hfe, Hint1, Hmga2, Hoxa10, Hoxb7, Hsd3b2, Hsf2bp, Htr2a, Htr5b, Il17b, Il1r2, Irx3, Itih1, Jsrp1, Kcnd3, Kcne3, Kcnip4, Kcnj1, Kcnma1, Kdm4d, Kiaa0930, Kiaa1549, Klf5, Klhl42, Klk1c10, Klra17, Klra5, Krt15, Krt24, Krt34, Krt36, Krtdap, Large2, Lce1d, Ldb3, Ldhal6b, Lgals7, Lilrb3, Lpar3, Lrig3, Lrrc3b, Ltbp2, Lyve1, Macroh2a2, Mageb16, Map3k3, Marchf2, Mars1, Mbd4, Mcpt3, Mcpt4, Mcpt8, Mef2d, Mettl21c, Mfrp, Mgarp, Mocs3, Mov10, Mto1, Muc13, Mug1, Mybpc3, Mybph, Mycs, Myct1, Myh2, Myo1b, Nav2, Ncor1, Nf2, Nlgn3, Nmu, Notch4, Nphp1, Nppb, Npy2r, Nrg1, Nrg2, Obp3, Obscn, Ogn, Olr1271, Osbpl2, Osgin1, Oxt, P2ry10, Pax8, Pde12, Pde6b, Pdyn, Pfkfb2, Pfn2, Pgk1, Phlda1, Pik3r3, Pilra, Pkhd1l1, Plcb4, Plekhb2, Pnisr, Pnrc1, Pogk, Postn, Prh1, Prkacb, Prkd3, Prl2b1, Prl8a5, Prm2, Prokr1, Prokr2, Prpf3, Prb3, Prrt4, Prss3, Prss8, Psg29, Psmb5, Ptges, Ptprj, Rab17, Rab3c, Rab3d, Rai14, Ranbp9, Rbm20, Rbp7, Rbpms2, Rcor2, Ret, Rilpl1, Rln3, Rnase12 (PMID 23914054)
- Rnf207, Rrm2, Rsph3, RT1-Ba, RT1-T24-2, Rtn4r, S100a8, Sap25, Scgb1d4, Scn1b, Scn2b, Scn7a, Sele, Senp8, Serpine1, Serpinf2, Sfta2, Sh2d2a, Shox2, Ska2, Slc10a1, Slc12a3, Slc22a12, Slc22a2, Slc23a3, Slc26a10, Slc2a2, Slc2a3, Slc36a3, Slc51a, Slc6a2, Slc9a4, Slurp2, Smim38, Smr3a, Smr3b, Smtnl1, Smyd1, Snap29, Sncg, Socs1, Sox9, Sp3, Spata19, Spdef, Spink1, Srp54a, Ss18l1, St8sia1, St8sia4, Stap1, Star, Stk11, Stk38, Sulf1, Svs6, Syngr1, Synj2bp, Synrg, Syt7, Taf7l, Tbx2, Tfec, Tg, Thap11, Timm44, Tkt, Tldc2, Tmem245, Tmem254, Tnni3, Tomm40l, Trdn, Mlnr, Trim21, Trpv1, Tsc22d1, Tyrp1, Ube2v1, Ubqln2, Ugt2b, Unc13b, Usp13, Usp30, Usp43, Vim, Vom2r27, Vpreb3, Wbp2, Wnt5a, Zbtb11, Zc3hav1l, Zcchc24, Zdhhc5, Zfp503, Zfp593, Zfp746 (PMID 23914054)
- Aldh1a7, App, Cdh17, Cndp2, Cyp3a23-3a1, Cyp3a9, Ephx1, Inmt, Mmgt1, Nqo1, Por, Retreg1, Ugt2b1 (PMID 32679240)
- Dio2, Foxe1, Trhr (PMID 30844666)
- Camk2g, Grin2b (PMID 39788477)
- Cyp1a2, Cyp2b1 (PMID 18495385)
- Il1b (PMID 36566971)

Decabromobiphenyl ether results in decreased expression of mRNA:
- Acp3, Actc1, Adam6, Adarb1, Adcy5, Aen, Agap3, Ago3, Agtpbp1, Ahr, Akt3, Alkbh1, Alpl, Andpro, Angel2, Ank1, Ankrd55, Aqr, Arhgap10, Arl10, Arnt2, Arpp21, Atp1a4, Bbs12, Bcl2l2, Bclaf1, Brd10, C1qtnf7, Cad, Capza3, Ca12, Ca3, Carmil3, Catsperz, Cc2d1a, Ccdc81, Cckbr, Ccn4, Ccna1, Cd14, Cd80, Cdc25b, Cdc42bpa, Cdc45, Cdh16, Cdk11b, Cdk5r2, Cdkn1a, Cep164, Chrnb1, Chst12, Cma1, Col11a2, Col12a1, Cox7b2, Cpg1, Cpn2, Cpt1c, Crb3, Creb1, Cryba1, Csnk2a1, Cxcl13, Cyb5r2, Cyct, Dapk1, Dcaf6, Ddr1, Defa7, Defal1, Dffa, Dlgap3, Dnali1, Dpm1, Drd1, Drd5, Dsel, Egr4, Eif4g1, Elf5, Eloa, Elovl3, Entpd2, Esyt1, Fam181b, Fam184a, Fam3d, Fasn, Fblim1, Fbln1, Fbxl7, Fgf14, Fgf5, Fgfr1, Fibcd1, Fos, Foxs1, Fry, Fut2, Fxn, Galr2, Ganc, Gcdh, Gins2, Gip, Gldc, Gna12, Got1l1, Gpam, Gpat2, Gpm6b, Gpr84, Gpr85, Gprin1, Gsdma, Gsta5, Gstz1, Gtf3a, Gtf3c5, Gucy1a2, H1f10, Hadha, Heatr6, Hlf, Hmgxb4, Hmx1, Hnrnpa3, Hoxa1, Hpgd, Hsd17b1, Hspa1l, Htr7, Ift56, Igfbp2, Il18r1, Il2, Ildr2, Ing2, Inmt, Inpp5a, Insig1, Insl6, Invs, Ipo5, Isoc1, Itga7, Itga8, Kat6a, Kcna3, Kcnab1 (PMID 23640034)
- Kcnab3, Kcnd3, Kcnip1, Kcnq3, Kcns1, Kif13a, Kif20a, Kif2c, Klf5, Klk8, Klrb1b, Kntc1, Lamc3, Lamp1, Lcn1, Ldhc, Lepr, Lgalsl, Lhfpl6, Lilrb4, Lmbrd2, Lmtk2, Lox, Lpin1, Lrrc56, Lypd6b, Map1s, Map3k3, Mars1, Mast1, Mcub, Mpv17l, Mrpl45, Mstn, Mx2, Myg1, Myh7, Myh8, Myom2, Naa50, Nars2, Ncoa5, Nde1, Nfasc, Noct, Nop56, Np4, Npas2, Nrcam, Nrg1, Osr1, Pak1, Pcsk1, Pde1a, Pik3c2g, Pik3r6, Pla2g2c, Pld1, Plppr4, Pnkd, Pnpla3, Ppp1r17, Prl8a4, Prom2, Prr14, Prss30, Psip1, Psme2, Ptar1, Ptdss2, Pygm, Qng1, Qrich2, Rab40b, Rad54l2, Rax, Rbpj, Rcan2, Repin1, Rfx4, Rfx7, Rims1, Rmdn2, Rnf125, Rnf215, Rrm2, Rsbn1, RT1-Ba, RT1-CE16, RT1-Db1, Ruvbl1, Ryr1, S100a3, Samd4b, Sap25, Scai, Scel, Scgb1a1, Scn3a, Scyl3, Sdc3, Semg1, Septin1, Sesn2, Sfrp1, Sfta2, Sftpa1, Sftpb, Sfxn2, Sh2d2a, Ska1, Slamf1, Slc14a2, Slc15a1, Slc16a13, Slc25a21, Slc25a23, Slc30a2, Slc34a1, Slc39a5, Slc4a3, Slc5a12, Slc6a2, Slc6a6, Slc7a4, Slc8a1, Smarca4, Smr3b, Snapc2, Snrpa, Sox2, Sox4, Spata46, Spire1, Spsb4, Src, Stap1, Steep1, Stfa2l2, Stxbp1, Syn2, Synpr, Tacc3, Taok1, Tas2r105, Tead4, Tgfb3, Thra, Timeless, Tlcd5 (PMID 23640034)
- Tldc2, Tmem167a, Tnfsf13, Tnni3k, Tnr, Tpgs2, Tpm2, Tpm4, Tpo, Trdn, Trim16, Trim6, Tspan1, Tspan2, Ttc12, Tubb2a, Ube2z, Ubr2, Ugt2b, Unc80, Usp34, Vcan, Xrcc2, Zbtb20, Zbtb8a, Zfp14, Zfp212, Zfp347, Zfp35, Zfp362, Zfp423, Zfp689, Zfp787, Zkscan7, Znf740 (PMID 23640034)
- Agl, Agtr1a, Akr1b7, Amelx, Atg2b, Atp6ap2, Atp7a, Bmp6, Bod1l1, C1h15orf40, C2, C5h6orf163, Ccl22, Cdk5rap1, Ces1d, Chd2, Cldn11, Cryba2, Cxcl9, Cysltr2, Ddb1, Drd2, Dus3l, Dzip3, Efna5, Eif3l, Epb41l3, Fads2b, Fam209a, Frrs1, Fut4, Fxyd2, Glmn, Gria3, Gtf2h1, Hdac10, Hmgn5b, Ibsp, Kars1, Kcnn3, Kctd3, Kif1a, Klf2, Lars1, Lsp1, Mettl6, Msmb, Mycbp2, Nedd1, Nox4, Noxo1, Nphp4, Nr4a2, Nrxn3, Olfml2a, Onecut1, P2ry1, Paqr5, Pdgfd, Pdyn, Plac9, Pln, Pnn, Prpf38b, Prrx1, Psme1, Rab5a, Rassf4, Ripk4, Rnase3, Rnf150, Rpgrip1, Rrp1b, RT1-CE5, Rt1-ec2, Sbk1, Scn4b, Sctr, Sdr39u1, Setd1b, Sf3b1, Sik1, Slc28a2, Sost, Sox21, Stag2, Stn1, Stx6, Tac1, Tbl1x, Tbxa2r, Tm9sf4, Tmf1, Tmprss2, Tp53inp1, Tpm1, Tspan18, Tubb4b, Tulp2, Tulp4, Ubr4, Ubtf, Vxn, Zcchc8, Zfp329, Zfp638, Zfp819, Zfp282, Zfp512b, Zp2 (PMID 23914054)
- Dio1, Pax8, Slc5a5, Tg, Tshr, Ttf1 (PMID 30844666)
- Snap25, Stx1a, Syp, Vamp2 (PMID 28104350)
- Arc, Bdnf (PMID 39788477)
- Arg1, Il10 (PMID 36566971)

Decabromobiphenyl ether results in decreased expression of protein:
- Bdnf, Camk2g, Creb1, Dlg4, Grin2a (PMID 39788477)
- Camk2a, Gria1, Grin1, Grin2b (PMID 30404998)
- Snap25, Stx1a, Syp, Vamp2 (PMID 28104350)
- Cfl1, Vim (PMID 24239914)
- Chrna7, Ifng (PMID 38808594)
- Tg (PMID 30844666)

Decabromobiphenyl ether results in increased expression of protein:
- Cyp1a2, Cyp2b1, Cyp3a23-3a1, Nr1i2, Nr1i3, Tshb (PMID 20686340)
- Adrb2, Jak2, Prkcq (PMID 38808594)
- Aif1, Myd88, Tlr4 (PMID 36566971)
- Bdnf, Gap43 (PMID 18753049)
- Ugt1a1 (PMID 32679240)

Decabromobiphenyl ether results in increased activity of protein:
- Cyp1a1, Cyp1a2, Cyp2b1, Cyp2b2 (PMID 18495385)
- Ahr (PMID 18311929)

Decabromobiphenyl ether results in increased phosphorylation of protein:
- Creb1, Prkaca, Stat3 (PMID 38808594)
- Grin2b (PMID 30404998)
- Rela (PMID 36566971)

Decabromobiphenyl ether results in increased secretion of protein:
- Il1b, Tnf (PMID 36566971)
- Trh, Tshb (PMID 30844666)

Decabromobiphenyl ether results in decreased expression of protein modified form:
- Camk2a, Gria1, Grin2b (PMID 30404998)

Decabromobiphenyl ether results in decreased phosphorylation of protein:
- Camk2a, Camk4, Ntrk2 (PMID 39788477)

Decabromobiphenyl ether results in decreased secretion of protein:
- Arg1, Il10 (PMID 36566971)

Decabromobiphenyl ether affects the localization of protein:
- Gria1 (PMID 39788477)
- Hmgb1 (PMID 36566971)

Decabromobiphenyl ether results in decreased activity of protein:
- Cyp17a1 (PMID 18495385)

Interactions in context:
- [Flame Retardants co-treated with pentabromodiphenyl ether co-treated with decabromobiphenyl ether co-treated with hexabromocyclododecane] results in decreased expression of ALDH3B2 mRNA (PMID 32207525)
- [Flame Retardants co-treated with pentabromodiphenyl ether co-treated with decabromobiphenyl ether co-treated with hexabromocyclododecane] results in increased expression of ANGPT4 mRNA (PMID 32207525)
- [Flame Retardants co-treated with pentabromodiphenyl ether co-treated with decabromobiphenyl ether co-treated with hexabromocyclododecane] results in decreased expression of ANKEF1 mRNA (PMID 32207525)
- [Flame Retardants co-treated with pentabromodiphenyl ether co-treated with decabromobiphenyl ether co-treated with hexabromocyclododecane] results in decreased expression of APOA4 mRNA (PMID 32207525)
- [Flame Retardants co-treated with pentabromodiphenyl ether co-treated with decabromobiphenyl ether co-treated with hexabromocyclododecane] results in increased expression of APOBEC1 mRNA (PMID 32207525)
- [Flame Retardants co-treated with pentabromodiphenyl ether co-treated with decabromobiphenyl ether co-treated with hexabromocyclododecane] results in decreased expression of APOC4 mRNA (PMID 32207525)
- [Flame Retardants co-treated with pentabromodiphenyl ether co-treated with decabromobiphenyl ether co-treated with hexabromocyclododecane] results in decreased expression of APOL7B mRNA (PMID 32207525)
- Melatonin inhibits the reaction [decabromobiphenyl ether results in decreased expression of ARC mRNA] (PMID 39788477)
- Melatonin inhibits the reaction [decabromobiphenyl ether results in decreased expression of ARG1 mRNA] (PMID 36566971)
- Melatonin inhibits the reaction [decabromobiphenyl ether results in decreased secretion of ARG1 protein] (PMID 36566971)
- [Flame Retardants co-treated with pentabromodiphenyl ether co-treated with decabromobiphenyl ether co-treated with hexabromocyclododecane] results in decreased expression of ARK2C mRNA (PMID 32207525)
- [Flame Retardants co-treated with pentabromodiphenyl ether co-treated with decabromobiphenyl ether co-treated with hexabromocyclododecane] results in decreased expression of ARMH1 mRNA (PMID 32207525)
- Melatonin inhibits the reaction [decabromobiphenyl ether results in decreased expression of BDNF mRNA] (PMID 39788477)
- Melatonin inhibits the reaction [decabromobiphenyl ether results in decreased expression of BDNF protein] (PMID 39788477)
- [Flame Retardants co-treated with pentabromodiphenyl ether co-treated with decabromobiphenyl ether co-treated with hexabromocyclododecane] results in increased expression of BTC mRNA (PMID 32207525)
- Melatonin inhibits the reaction [decabromobiphenyl ether results in decreased phosphorylation of CAMK2A protein] (PMID 39788477)
- Melatonin inhibits the reaction [decabromobiphenyl ether results in decreased expression of CAMK2G protein] (PMID 39788477)
- Melatonin inhibits the reaction [decabromobiphenyl ether results in increased expression of CAMK2G mRNA] (PMID 39788477)
- Melatonin inhibits the reaction [decabromobiphenyl ether results in decreased phosphorylation of CAMK4 protein] (PMID 39788477)
- [Flame Retardants co-treated with pentabromodiphenyl ether co-treated with decabromobiphenyl ether co-treated with hexabromocyclododecane] results in increased cleavage of CASP9 protein (PMID 33252648)
- [Flame Retardants co-treated with pentabromodiphenyl ether co-treated with decabromobiphenyl ether co-treated with hexabromocyclododecane] results in decreased expression of CCKBR mRNA (PMID 32207525)
- [Flame Retardants co-treated with pentabromodiphenyl ether co-treated with decabromobiphenyl ether co-treated with hexabromocyclododecane] results in decreased expression of CD274 mRNA (PMID 32207525)
- [Flame Retardants co-treated with pentabromodiphenyl ether co-treated with decabromobiphenyl ether co-treated with hexabromocyclododecane] results in increased expression of CD84 mRNA (PMID 32207525)
- [Flame Retardants co-treated with pentabromodiphenyl ether co-treated with decabromobiphenyl ether co-treated with hexabromocyclododecane] results in decreased expression of CDKL1 mRNA (PMID 32207525)
- [Flame Retardants co-treated with pentabromodiphenyl ether co-treated with decabromobiphenyl ether co-treated with hexabromocyclododecane] results in increased expression of CEACAM16 mRNA (PMID 32207525)
- decabromobiphenyl ether promotes the reaction [2,2',4,4'-tetrabromodiphenyl ether results in decreased expression of CFL1 protein] (PMID 24239914)
- [Flame Retardants co-treated with pentabromodiphenyl ether co-treated with decabromobiphenyl ether co-treated with hexabromocyclododecane] results in increased expression of CLEC2L mRNA (PMID 32207525)
- [Flame Retardants co-treated with pentabromodiphenyl ether co-treated with decabromobiphenyl ether co-treated with hexabromocyclododecane] results in increased expression of CLEC4A4 mRNA (PMID 32207525)
- [Flame Retardants co-treated with pentabromodiphenyl ether co-treated with decabromobiphenyl ether co-treated with hexabromocyclododecane] results in increased expression of CNDP1 mRNA (PMID 32207525)
- [Flame Retardants co-treated with pentabromodiphenyl ether co-treated with decabromobiphenyl ether co-treated with hexabromocyclododecane] results in decreased expression of CRACDL mRNA (PMID 32207525)
- Melatonin inhibits the reaction [decabromobiphenyl ether results in decreased expression of CREB1 protein] (PMID 39788477)
- [Flame Retardants co-treated with pentabromodiphenyl ether co-treated with decabromobiphenyl ether co-treated with hexabromocyclododecane] results in decreased expression of CXCL14 mRNA (PMID 32207525)
- [Flame Retardants co-treated with pentabromodiphenyl ether co-treated with decabromobiphenyl ether co-treated with hexabromocyclododecane] results in increased expression of CXCL3 mRNA (PMID 32207525)
- [Flame Retardants co-treated with pentabromodiphenyl ether co-treated with decabromobiphenyl ether co-treated with hexabromocyclododecane] results in decreased expression of CXCR1 mRNA (PMID 32207525)
- [Flame Retardants co-treated with pentabromodiphenyl ether co-treated with decabromobiphenyl ether co-treated with hexabromocyclododecane] results in increased expression of CYP11B1 mRNA (PMID 32207525)
- [Flame Retardants co-treated with pentabromodiphenyl ether co-treated with decabromobiphenyl ether co-treated with hexabromocyclododecane] results in increased expression of CYP1B1 mRNA (PMID 32207525)
- Melatonin inhibits the reaction [decabromobiphenyl ether results in decreased expression of DLG4 protein] (PMID 39788477)
- [Flame Retardants co-treated with pentabromodiphenyl ether co-treated with decabromobiphenyl ether co-treated with hexabromocyclododecane] results in decreased expression of EDIL3 mRNA (PMID 32207525)
- [Flame Retardants co-treated with pentabromodiphenyl ether co-treated with decabromobiphenyl ether co-treated with hexabromocyclododecane] results in decreased expression of ENKUR mRNA (PMID 32207525)
- [Flame Retardants co-treated with pentabromodiphenyl ether co-treated with decabromobiphenyl ether co-treated with hexabromocyclododecane] results in decreased expression of ERICH2 mRNA (PMID 32207525)
- [Flame Retardants co-treated with pentabromodiphenyl ether co-treated with decabromobiphenyl ether co-treated with hexabromocyclododecane] results in decreased expression of FCRL5 mRNA (PMID 32207525)
- [Flame Retardants co-treated with pentabromodiphenyl ether co-treated with decabromobiphenyl ether co-treated with hexabromocyclododecane] results in decreased expression of FFAR4 mRNA (PMID 32207525)
- [Flame Retardants co-treated with pentabromodiphenyl ether co-treated with decabromobiphenyl ether co-treated with hexabromocyclododecane] results in increased expression of FGA mRNA (PMID 32207525)
- Melatonin inhibits the reaction [decabromobiphenyl ether results in decreased expression of FOS mRNA] (PMID 39788477)
- [Flame Retardants co-treated with pentabromodiphenyl ether co-treated with decabromobiphenyl ether co-treated with hexabromocyclododecane] results in decreased expression of FOXQ1 mRNA (PMID 32207525)
- [Flame Retardants co-treated with pentabromodiphenyl ether co-treated with decabromobiphenyl ether co-treated with hexabromocyclododecane] results in decreased expression of GARIN3 mRNA (PMID 32207525)
- [Flame Retardants co-treated with pentabromodiphenyl ether co-treated with decabromobiphenyl ether co-treated with hexabromocyclododecane] results in decreased expression of GJA3 mRNA (PMID 32207525)
- [Flame Retardants co-treated with pentabromodiphenyl ether co-treated with decabromobiphenyl ether co-treated with hexabromocyclododecane] results in decreased expression of GNAZ mRNA (PMID 32207525)
- [Flame Retardants co-treated with pentabromodiphenyl ether co-treated with decabromobiphenyl ether co-treated with hexabromocyclododecane] results in increased expression of GPBAR1 mRNA (PMID 32207525)
- [Flame Retardants co-treated with pentabromodiphenyl ether co-treated with decabromobiphenyl ether co-treated with hexabromocyclododecane] results in decreased expression of GPR85 mRNA (PMID 32207525)
- [Flame Retardants co-treated with pentabromodiphenyl ether co-treated with decabromobiphenyl ether co-treated with hexabromocyclododecane] results in increased expression of GPR87 mRNA (PMID 32207525)
- Melatonin inhibits the reaction [decabromobiphenyl ether affects the localization of GRIA1 protein] (PMID 39788477)
- Melatonin inhibits the reaction [decabromobiphenyl ether results in decreased expression of GRIN2A protein] (PMID 39788477)
- Melatonin inhibits the reaction [decabromobiphenyl ether results in decreased expression of GRIN2B protein] (PMID 39788477)
- Melatonin inhibits the reaction [decabromobiphenyl ether results in increased expression of GRIN2B mRNA] (PMID 39788477)
- [Flame Retardants co-treated with pentabromodiphenyl ether co-treated with decabromobiphenyl ether co-treated with hexabromocyclododecane] results in increased expression of GVIN1 mRNA (PMID 32207525)
- [Flame Retardants co-treated with pentabromodiphenyl ether co-treated with decabromobiphenyl ether co-treated with hexabromocyclododecane] results in decreased expression of GZMC mRNA (PMID 32207525)
- [Flame Retardants co-treated with pentabromodiphenyl ether co-treated with decabromobiphenyl ether co-treated with hexabromocyclododecane] results in increased expression of H2-M2 mRNA (PMID 32207525)
- [Flame Retardants co-treated with pentabromodiphenyl ether co-treated with decabromobiphenyl ether co-treated with hexabromocyclododecane] results in increased expression of HABP2 mRNA (PMID 32207525)
- [Flame Retardants co-treated with pentabromodiphenyl ether co-treated with decabromobiphenyl ether co-treated with hexabromocyclododecane] results in decreased expression of HIST1H2AN mRNA (PMID 32207525)
- decabromobiphenyl ether promotes the reaction [SIRT1 protein results in increased acetylation of HMGB1 protein] (PMID 36566971)
- Melatonin inhibits the reaction [decabromobiphenyl ether affects the localization of HMGB1 protein] (PMID 36566971)
- Melatonin inhibits the reaction [decabromobiphenyl ether promotes the reaction [SIRT1 protein results in increased acetylation of HMGB1 protein]] (PMID 36566971)
- [Flame Retardants co-treated with pentabromodiphenyl ether co-treated with decabromobiphenyl ether co-treated with hexabromocyclododecane] results in increased expression of HPD mRNA (PMID 32207525)
- [Flame Retardants co-treated with pentabromodiphenyl ether co-treated with decabromobiphenyl ether co-treated with hexabromocyclododecane] results in decreased expression of HPX mRNA (PMID 32207525)
- Melatonin inhibits the reaction [decabromobiphenyl ether results in increased expression of IBA1 protein] (PMID 36566971)
- Melatonin inhibits the reaction [decabromobiphenyl ether results in decreased expression of IL10 mRNA] (PMID 36566971)
- Melatonin inhibits the reaction [decabromobiphenyl ether results in decreased secretion of IL10 protein] (PMID 36566971)
- Melatonin inhibits the reaction [decabromobiphenyl ether results in increased expression of IL1B mRNA] (PMID 36566971)
- Melatonin inhibits the reaction [decabromobiphenyl ether results in increased expression of IL1B protein] (PMID 36566971)
- [Flame Retardants co-treated with pentabromodiphenyl ether co-treated with decabromobiphenyl ether co-treated with hexabromocyclododecane] results in increased expression of IL36B mRNA (PMID 32207525)
- [Flame Retardants co-treated with pentabromodiphenyl ether co-treated with decabromobiphenyl ether co-treated with hexabromocyclododecane] results in decreased expression of INA mRNA (PMID 32207525)
- [Flame Retardants co-treated with pentabromodiphenyl ether co-treated with decabromobiphenyl ether co-treated with hexabromocyclododecane] results in increased expression of IRX1 mRNA (PMID 32207525)
- [Flame Retardants co-treated with pentabromodiphenyl ether co-treated with decabromobiphenyl ether co-treated with hexabromocyclododecane] results in decreased expression of KCNK1 mRNA (PMID 32207525)
- [Flame Retardants co-treated with pentabromodiphenyl ether co-treated with decabromobiphenyl ether co-treated with hexabromocyclododecane] results in increased expression of KLKB1 mRNA (PMID 32207525)
- [Flame Retardants co-treated with pentabromodiphenyl ether co-treated with decabromobiphenyl ether co-treated with hexabromocyclododecane] results in increased expression of KLRA17 mRNA (PMID 32207525)
- [Flame Retardants co-treated with pentabromodiphenyl ether co-treated with decabromobiphenyl ether co-treated with hexabromocyclododecane] results in increased expression of KLRA5 mRNA (PMID 32207525)
- [Flame Retardants co-treated with pentabromodiphenyl ether co-treated with decabromobiphenyl ether co-treated with hexabromocyclododecane] results in decreased expression of KLRB1F mRNA (PMID 32207525)
- [Flame Retardants co-treated with pentabromodiphenyl ether co-treated with decabromobiphenyl ether co-treated with hexabromocyclododecane] results in decreased expression of LAMC2 mRNA (PMID 32207525)
- [Flame Retardants co-treated with pentabromodiphenyl ether co-treated with decabromobiphenyl ether co-treated with hexabromocyclododecane] results in increased expression of LY49SI2 mRNA (PMID 32207525)
